MNXR191374: R09808

Reaction: nitric oxide (MNXM1107902) + azide anion (MNXM727001) = N2 (MNXM51036) + nitrous oxide (MNXM738430)
Not balanced or not checked.
EC numbers: 1.7.1.14 (nitric oxide reductase [NAD(P)(+), nitrous oxide-forming])

The same reaction in each source database:
- KEGG R09808: Nitric oxide + Azide <=> Nitrous oxide + Nitrogen
- ModelSEED rxn16649 (R09808): NO + Azide = N2 + Nitrous oxide
